MNXR146053: inositol-phosphate phosphatase

Reaction: 2 H(+) + Phosphatidylinositol phosphate + phosphate = 1-Phosphatidyl-D-myo-inositol 4,5-bisphosphate + H2O
Mass and charge balanced.
Compounds:
- H(+) (MNXM1; mnx:PROTON), H, charge 1, SMILES [H+]
- Phosphatidylinositol phosphate (MNXM727357; keggC:C04021), C11H18O16P2*2, charge 0, SMILES [*]C(=O)OCC(COP(=O)(O)OC1C(O)C(O)C(OP(=O)(O)O)C(O)C1O)OC([*])=O
- phosphate (MNXM9; chebi:43474), HO4P, charge -2, SMILES [H]OP(=O)([O-])[O-]
- 1-Phosphatidyl-D-myo-inositol 4,5-bisphosphate (MNXM732417; sabiorkM:7456), C11H19O19P3*2, charge 0, SMILES [*]C(=O)OCC(COP(=O)(O)OC1C(O)C(O)C(OP(=O)(O)O)C(OP(=O)(O)O)C1O)OC([*])=O
- H2O (WATER; mnx:WATER), H2O, charge 0, SMILES [H]O[H]
EC numbers: 3.1.3.25 (inositol-phosphate phosphatase); 3.1.3.36 (phosphoinositide 5-phosphatase)

The same reaction in each source database:
- SABIO-RK 4095: H2O + 1-Phosphatidyl-D-myo-inositol 4,5-bisphosphate = Phosphate + 1-Phosphatidyl-1D-myo-inositol 4-phosphate
